MNXR200710: gallate:pyrogallol antiport

Reaction: 1,2,3-trihydroxybenzene (MNXM1775) [side 1] + 3,4,5-trihydroxybenzoate (MNXM670) [side 2] = 1,2,3-trihydroxybenzene (MNXM1775) [side 2] + 3,4,5-trihydroxybenzoate (MNXM670) [side 1]
Mass and charge balanced. Transport between compartments.

The same reaction in each source database:
- MetaCyc TRANS-RXN-489 (gallate:pyrogallol antiport): gallate [outside] + pyrogallol [inside] => gallate [inside] + pyrogallol [outside]
